Phosphorylase b kinase regulatory subunit alpha, skeletal muscle isoform (gene PHKA1, UniProt P46020, HMDBP02184); also called Phosphorylase kinase alpha M subunit

Organism: Homo sapiens
Location: Cell membrane; Lipid-anchor; Cytoplasmic side (Potential)
General function: Involved in calmodulin binding
Specific function: Phosphorylase b kinase catalyzes the phosphorylation of serine in certain substrates, including troponin I. The alpha chain may bind calmodulin
Domains: Glyco_hydro_15 (PF00723)

Associated metabolites:
Calcium

Gene Ontology:
Function: hydrolase activity, acting on glycosyl bonds; hydrolase activity, hydrolyzing o-glycosyl compounds; glucosidase activity; glucan 1,4-alpha-glucosidase activity; calmodulin binding; binding; catalytic activity; hydrolase activity; protein binding
Process: primary metabolic process; metabolic process; polysaccharide metabolic process; hexose metabolic process; carbohydrate metabolic process; glucose metabolic process; small molecule metabolic process; glycogen metabolic process; alcohol metabolic process; monosaccharide metabolic process

References:
PMID 15489334, PMID 18669648, PMID 18691976, PMID 8226841, PMID 12825073